A drug

[Properties]
  Formula: C22H26N3O11. 2H. Gd
  Exact mass: 668.0965
  Mol weight: 667.72

[Efficacy]
  Diagnostic aid (paramagnetic)

Name of this drug: Gadobenic acid (INN)
KEGG drug D08018
Also called: Multihance (TN)

[Classification]
  Anatomical Therapeutic Chemical (ATC) classification > V VARIOUS > V08 CONTRAST MEDIA > V08C MAGNETIC RESONANCE IMAGING CONTRAST MEDIA > V08CA Paramagnetic contrast media > V08CA08 Gadobenic acid

[Comment]
  ATC code: V08CA08
  Chemical structure group: DG01186
  Product (DG01186): D04283<US>

[Cross-references]
  CAS: 113662-23-0
  PubChem: 96024711
  LigandBox: D08018
